Pathway: beta-carotene biosynthesis
Organism: Mucor circinelloides f. lusitanicus (Mucor racemosus var. lusitanicus)

Class: Carotenoid biosynthesis

Member: Bifunctional lycopene cyclase/phytoene synthase, gene CARRP, UniProt Q9UUQ6, EC 5.5.1.19, 2.5.1.32
  all-trans-lycopene = gamma-carotene [RHEA:32219] PMID:10951210
  gamma-carotene = all-trans-beta-carotene [RHEA:32239] PMID:10951210
  2 (2E,6E,10E)-geranylgeranyl diphosphate => 15-cis-phytoene + 2 diphosphate [RHEA:34475] PMID:10951210
  2 (2E,6E,10E)-geranylgeranyl diphosphate => (1R,2R,3R)-prephytoene diphosphate + diphosphate [RHEA:22296] PMID:10951210
  (1R,2R,3R)-prephytoene diphosphate => 15-cis-phytoene + diphosphate [RHEA:34479] PMID:10951210
  Location: Membrane; Multi-pass membrane protein
  Function: Bifunctional enzyme that catalyzes the reactions from prephytoene diphosphate to phytoene and lycopene to beta-carotene via the intermediate gamma-carotene.
  Evidence for the pathway: experimental (PMID:10951210)
